MNXR115665: actinomycin lactonase

Reaction: H(+) (MNXM1) + actinomyc-D monolactone (MNXM8246) = actinomycin D (MNXM735471) + H2O (WATER)
Mass and charge balanced.
Compounds:
- H(+) (MNXM1; mnx:PROTON), H, charge 1, SMILES [H+]
- actinomyc-D monolactone (MNXM8246; metacycM:ACTINOMYCINIC-MONOLACTONE), C62H87N12O17, charge -1, SMILES CC1=CC=C(C(=O)N[C@@H]2C(=O)N[C@H](C(C)C)C(=O)N3CCC[C@H]3C(=O)N(C)CC(=O)N(C)[C@@H](C(C)C)C(=O)O[C@@H]2C)C2=C1OC1=C(C)C(=O)C(N)=C(C(=O)N[C@@H](C(=O)N[C@@H](C(=O)N3CCC[C@H]3C(=O)N(C)CC(=O)N(C)[C@H](C(=O)[O-])C(C)C)C(C)C)C(C)O)C1=N2
- actinomycin D (MNXM735471; chebi:27666), C62H86N12O16, charge 0, SMILES CC1=CC=C(C(=O)N[C@@H]2C(=O)N[C@H](C(C)C)C(=O)N3CCC[C@H]3C(=O)N(C)CC(=O)N(C)[C@@H](C(C)C)C(=O)O[C@@H]2C)C2=C1OC1=C(C)C(=O)C(N)=C(C(=O)N[C@@H]3C(=O)N[C@H](C(C)C)C(=O)N4CCC[C@H]4C(=O)N(C)CC(=O)N(C)[C@@H](C(C)C)C(=O)O[C@@H]3C)C1=N2
- H2O (WATER; mnx:WATER), H2O, charge 0, SMILES [H]O[H]
EC numbers: 3.1.1.39 (actinomycin lactonase)

The same reaction in each source database:
- MetaCyc ACTINOMYCIN-LACTONASE-RXN: actinomycin D + H2O => actinomyc-D monolactone + H+
- ModelSEED rxn43063: H2O + Dactinomycin = H+ + Actinomycinic monolactone
